Curated chemical-gene interactions, Comparative Toxicogenomics Database (part 5 of 5)
Organism: Homo sapiens

- Valproic Acid inhibits the reaction [[the compound results in increased glucose import] which results in increased abundance of Glucose], in Placenta, Cell Line, Tumor (PMID 38296531)
- the compound affects hydrogen peroxide metabolic process, in Trophoblasts, Cell Line, Tumor (PMID 36336211)
- [the compound affects hydrogen peroxide metabolic process] which results in decreased abundance of Hydrogen Peroxide, in Trophoblasts, Cell Line, Tumor (PMID 36336211)
- [the compound co-treated with Theophylline] inhibits the reaction [Etoposide results in increased intracellular pH reduction], in U937 Cells (PMID 9454737)
- 1-Methyl-3-isobutylxanthine affects the reaction [the compound inhibits the reaction [N-Formylmethionine Leucyl-Phenylalanine results in increased leukocyte chemotaxis]], in Neutrophils (PMID 1701793)
- the compound inhibits the reaction [N-Formylmethionine Leucyl-Phenylalanine results in increased leukocyte chemotaxis], in Neutrophils (PMID 1701793)
- the compound results in decreased leukocyte migration, in Monocytes, Cell Line, Tumor (PMID 23539630)
- the compound results in increased lipid catabolic process, in Adipose Tissue (PMID 3598394)
- the compound results in increased lipid catabolic process, in Adipocytes (PMID 18801408)
- Dihydrotestosterone promotes the reaction [the compound results in increased lipid catabolic process], in Adipocytes (PMID 18801408)
- the compound inhibits the reaction [Adenosine Diphosphate results in increased manganese ion transmembrane transport], in Blood Platelets, Cells, Cultured (PMID 2125206)
- the compound inhibits the reaction [Platelet Activating Factor results in increased manganese ion transmembrane transport], in Blood Platelets, Cells, Cultured (PMID 2125206)
- the compound affects melanin biosynthetic process, in Uvea, Melanocytes, Cell Line, Tumor (PMID 28849034)
- [the compound affects melanin biosynthetic process] which results in decreased abundance of Melanins, in Uvea, Melanocytes, Cell Line, Tumor (PMID 28849034)
- [the compound co-treated with 2-(2-amino-3-methoxyphenyl)-4H-1-benzopyran-4-one] affects melanin biosynthetic process, in Uvea, Melanocytes, Cell Line, Tumor (PMID 28849034)
- [[the compound co-treated with 2-(2-amino-3-methoxyphenyl)-4H-1-benzopyran-4-one] affects melanin biosynthetic process] which results in decreased abundance of Melanins, in Uvea, Melanocytes, Cell Line, Tumor (PMID 28849034)
- [the compound co-treated with Wortmannin co-treated with 2-(4-morpholinyl)-8-phenyl-4H-1-benzopyran-4-one] affects melanin biosynthetic process, in Uvea, Melanocytes, Cell Line, Tumor (PMID 28849034)
- [[the compound co-treated with Wortmannin co-treated with 2-(4-morpholinyl)-8-phenyl-4H-1-benzopyran-4-one] affects melanin biosynthetic process] which results in decreased abundance of Melanins, in Uvea, Melanocytes, Cell Line, Tumor (PMID 28849034)
- the compound results in increased melanin biosynthetic process, in Epidermis, Melanocytes, Cells, Cultured (PMID 28601556)
- the compound inhibits the reaction [PINK1 protein affects mitochondrion organization], in Neurons, Cell Line, Tumor (PMID 24792327)
- the compound results in increased mitochondrion organization, in Neurons, Cell Line, Tumor (PMID 24792327)
- [the compound affects mitotic cell cycle process] which results in decreased mitotic nuclear division, in Placenta, Cell Line, Tumor (PMID 38296531)
- the compound results in increased monoatomic ion transport, in Colon, Cell Line, Tumor (PMID 10991979)
- Diethylstilbestrol inhibits the reaction [the compound results in increased monoatomic ion transport], in Colon, Cell Line, Tumor (PMID 10991979)
- Estradiol inhibits the reaction [the compound results in increased monoatomic ion transport], in Colon, Cell Line, Tumor (PMID 10991979)
- Tamoxifen inhibits the reaction [the compound results in increased monoatomic ion transport], in Colon, Cell Line, Tumor (PMID 10991979)
- the compound inhibits the reaction [Ethanol results in increased negative regulation of cAMP-dependent protein kinase activity], in Trophoblasts, Cell Line, Transformed (PMID 29802914)
- the compound results in increased negative regulation of cell population proliferation, in Trophoblasts, Cell Line (PMID 31278978)
- the compound results in increased negative regulation of cellular metabolic process, in Trophoblasts, Cell Line (PMID 31278978)
- the compound inhibits the reaction [diethyl phosphate results in increased negative regulation of cortisol secretion], in Adrenal Cortex, Cell Line, Tumor (PMID 35777568)
- [Acetylcysteine co-treated with the compound] results in increased negative regulation of reactive oxygen species biosynthetic process, in Trophoblasts, Cell Line (PMID 37544576)
- [[the compound results in increased syncytium formation] which results in increased susceptibility to S-(1,2-dichlorovinyl)cysteine] which results in increased nuclear fragmentation involved in apoptotic nuclear change, in Trophoblasts, Cell Line, Tumor (PMID 36336211)
- the compound results in increased positive regulation of aldosterone biosynthetic process, in Adrenal Cortex, Cell Line, Tumor (PMID 25871633)
- the compound inhibits the reaction [EDN1 protein results in decreased positive regulation of apoptotic process], in Ovary, Cell Line, Tumor (PMID 25194819)
- the compound results in increased positive regulation of autophagosome assembly, in Hep G2 Cells (PMID 25943029)
- the compound results in increased positive regulation of cAMP-dependent protein kinase activity, in Trophoblasts, Cell Line, Transformed (PMID 29802914)
- the compound results in increased positive regulation of cAMP-dependent protein kinase activity, in Adrenal Cortex (PMID 35987080)
- Ethanol inhibits the reaction [the compound results in increased positive regulation of cAMP-dependent protein kinase activity], in Trophoblasts, Cell Line, Transformed (PMID 29802914)
- fluorene-9-bisphenol inhibits the reaction [the compound results in increased positive regulation of cAMP-dependent protein kinase activity], in Adrenal Cortex (PMID 35987080)
- 2-carboxy-4,6-dichloro-(1H)-indole-3-propanoic acid inhibits the reaction [the compound results in increased positive regulation of cAMP-mediated signaling], in HEK293 Cells (PMID 34144038)
- GPR17 gene SNP inhibits the reaction [2-carboxy-4,6-dichloro-(1H)-indole-3-propanoic acid inhibits the reaction [the compound results in increased positive regulation of cAMP-mediated signaling]], in HEK293 Cells (PMID 34144038)
- the compound inhibits the reaction [EDN1 protein results in increased positive regulation of cell migration], in Ovary, Cell Line, Tumor (PMID 25194819)
- Acetylcysteine promotes the reaction [[S-(1,2-dichlorovinyl)cysteine co-treated with the compound] results in increased positive regulation of chromosome condensation], in Trophoblasts, Cell Line (PMID 37544576)
- [S-(1,2-dichlorovinyl)cysteine co-treated with the compound] results in increased positive regulation of chromosome condensation, in Trophoblasts, Cell Line (PMID 37544576)
- the compound results in increased positive regulation of cortisol biosynthetic process, in Adrenal Cortex, Cell Line, Tumor (PMID 25871633)
- (3R)-((2,3-dihydro-5-methyl-3-((4-morpholinyl)methyl)pyrrolo-(1,2,3-de)-1,4-benzoxazin-6-yl)(1-naphthalenyl))methanone inhibits the reaction [the compound results in increased positive regulation of CREB transcription factor activity], in HEK293 Cells (PMID 30033591)
- Cannabidiol analog inhibits the reaction [the compound results in increased positive regulation of CREB transcription factor activity], in HEK293 Cells (PMID 30033591)
- the compound results in increased positive regulation of CREB transcription factor activity, in HEK293 Cells (PMID 30033591, 34601065)
- the compound results in increased positive regulation of estradiol secretion, in Adrenal Cortex, Cell Line, Tumor (PMID 31100596)
- Aminoglutethimide inhibits the reaction [the compound results in increased positive regulation of estrogen biosynthetic process], in Adrenal Cortex, Cell Line, Tumor (PMID 16935330)
- Aminoglutethimide inhibits the reaction [[the compound results in increased positive regulation of estrogen biosynthetic process] which results in increased abundance of Estradiol], in Adrenal Cortex, Cell Line, Tumor (PMID 16935330)
- the compound results in increased positive regulation of estrogen biosynthetic process, in Adrenal Cortex, Cell Line, Tumor (PMID 16935330, 25871633, 29100959)
- [the compound results in increased positive regulation of estrogen biosynthetic process] which results in increased abundance of Estradiol, in Adrenal Cortex, Cell Line, Tumor (PMID 16935330, 29100959)
- [the compound results in increased positive regulation of estrogen biosynthetic process] which results in increased chemical synthesis of Estradiol, in Adrenal Cortex, Cell Line, Tumor (PMID 29421333)
- [the compound results in increased positive regulation of estrogen biosynthetic process] which results in increased secretion of Estradiol, in Adrenal Cortex, Cell Line, Tumor (PMID 29501854)
- Metyrapone inhibits the reaction [the compound results in increased positive regulation of estrogen biosynthetic process], in Adrenal Cortex, Cell Line, Tumor (PMID 16935330)
- Metyrapone inhibits the reaction [[the compound results in increased positive regulation of estrogen biosynthetic process] which results in increased abundance of Estradiol], in Adrenal Cortex, Cell Line, Tumor (PMID 16935330)
- the compound results in increased positive regulation of gonadotropin secretion, in Placenta, Cell Line, Tumor (PMID 29679653)
- the compound results in increased positive regulation of gonadotropin secretion, in Trophoblasts, Cell Line (PMID 31278978)
- Sertraline inhibits the reaction [the compound results in increased positive regulation of gonadotropin secretion], in Placenta, Cell Line, Tumor (PMID 29679653)
- Venlafaxine Hydrochloride promotes the reaction [the compound results in increased positive regulation of gonadotropin secretion], in Placenta, Cell Line, Tumor (PMID 29679653)
- the compound results in increased positive regulation of melanin biosynthetic process, in Epidermis, Melanocytes, Cells, Cultured (PMID 27226631)
- the compound results in increased positive regulation of neuron differentiation, in Mesenchymal Stem Cells (PMID 34897981)
- the compound results in increased positive regulation of progesterone biosynthetic process, in Ovary, Granulosa Cells, Cell Line (PMID 35892601)
- Acetylcysteine promotes the reaction [[S-(1,2-dichlorovinyl)cysteine co-treated with the compound] results in increased positive regulation of reactive oxygen species biosynthetic process], in Trophoblasts, Cell Line (PMID 37544576)
- [S-(1,2-dichlorovinyl)cysteine co-treated with the compound] results in increased positive regulation of reactive oxygen species biosynthetic process, in Trophoblasts, Cell Line (PMID 37544576)
- the compound inhibits the reaction [Adenosine Diphosphate results in increased positive regulation of release of sequestered calcium ion into cytosol], in Blood Platelets, Cells, Cultured (PMID 2125206)
- the compound inhibits the reaction [F2 protein results in increased positive regulation of release of sequestered calcium ion into cytosol], in Blood Platelets, Cells, Cultured (PMID 2125206)
- the compound inhibits the reaction [Platelet Activating Factor results in increased positive regulation of release of sequestered calcium ion into cytosol], in Blood Platelets, Cells, Cultured (PMID 2125206)
- the compound results in increased positive regulation of steroid biosynthetic process, in Adrenal Glands, Cell Line, Tumor (PMID 30017865)
- [the compound results in increased positive regulation of steroid biosynthetic process] which results in increased chemical synthesis of Hydrocortisone, in Adrenal Glands, Cell Line, Tumor (PMID 30017865)
- [the compound results in increased positive regulation of steroid biosynthetic process] which results in increased chemical synthesis of Pregnenolone, in Adrenal Glands, Cell Line, Tumor (PMID 30017865)
- [the compound results in increased positive regulation of steroid biosynthetic process] which results in increased chemical synthesis of Progesterone, in Adrenal Glands, Cell Line, Tumor (PMID 30017865)
- [the compound results in increased positive regulation of steroid biosynthetic process] which results in increased chemical synthesis of Testosterone, in Adrenal Glands, Cell Line, Tumor (PMID 30017865)
- the compound results in increased positive regulation of syncytium formation by plasma membrane fusion, in Placenta, Cell Line, Tumor (PMID 29679653)
- the compound results in increased positive regulation of testosterone secretion, in Adrenal Cortex, Cell Line, Tumor (PMID 31100596)
- [the compound co-treated with Aminoglutethimide] results in decreased progesterone biosynthetic process, in Adrenal Cortex, Cell Line, Tumor (PMID 16935330)
- [[the compound co-treated with Aminoglutethimide] results in decreased progesterone biosynthetic process] which results in decreased abundance of Progesterone, in Adrenal Cortex, Cell Line, Tumor (PMID 16935330)
- [the compound co-treated with Ketoconazole] results in decreased progesterone biosynthetic process, in Adrenal Cortex, Cell Line, Tumor (PMID 16935330)
- [[the compound co-treated with Ketoconazole] results in decreased progesterone biosynthetic process] which results in decreased abundance of Progesterone, in Adrenal Cortex, Cell Line, Tumor (PMID 16935330)
- [the compound co-treated with Metyrapone] results in decreased progesterone biosynthetic process, in Adrenal Cortex, Cell Line, Tumor (PMID 16935330)
- [[the compound co-treated with Metyrapone] results in decreased progesterone biosynthetic process] which results in decreased abundance of Progesterone, in Adrenal Cortex, Cell Line, Tumor (PMID 16935330)
- the compound affects progesterone metabolic process, in Granulosa Cells, Cell Line (PMID 34929288)
- [the compound affects progesterone metabolic process] which results in increased abundance of Progesterone, in Granulosa Cells, Cell Line (PMID 34929288)
- the compound results in increased progesterone secretion, in Adrenal Cortex, Cell Line, Tumor (PMID 31557376)
- triptolide promotes the reaction [the compound results in increased progesterone secretion], in Adrenal Cortex, Cell Line, Tumor (PMID 31557376)
- [the compound co-treated with 1-Methyl-3-isobutylxanthine] results in decreased protein heterodimerization activity, in HEK293 Cells (PMID 29669941)
- [[the compound co-treated with 1-Methyl-3-isobutylxanthine] results in decreased protein heterodimerization activity] results in decreased stability of [PRKACB protein binds to PRKAR1A protein], in HEK293 Cells (PMID 29669941)
- [[the compound co-treated with 1-Methyl-3-isobutylxanthine] results in decreased protein heterodimerization activity] results in decreased stability of [PRKACB protein binds to PRKAR1B protein], in HEK293 Cells (PMID 29669941)
- [[the compound co-treated with 1-Methyl-3-isobutylxanthine] results in decreased protein heterodimerization activity] results in decreased stability of [PRKACB protein binds to PRKAR2A protein], in HEK293 Cells (PMID 29669941)
- [[the compound co-treated with 1-Methyl-3-isobutylxanthine] results in decreased protein heterodimerization activity] results in decreased stability of [PRKACB protein binds to PRKAR2B protein], in HEK293 Cells (PMID 29669941)
- [[the compound co-treated with 1-Methyl-3-isobutylxanthine] results in decreased protein heterodimerization activity] results in decreased stability of [PRKACB protein mutant form binds to PRKAR1A protein], in HEK293 Cells (PMID 29669941)
- [[the compound co-treated with 1-Methyl-3-isobutylxanthine] results in decreased protein heterodimerization activity] results in decreased stability of [PRKACB protein mutant form binds to PRKAR1B protein], in HEK293 Cells (PMID 29669941)
- [[the compound co-treated with 1-Methyl-3-isobutylxanthine] results in decreased protein heterodimerization activity] results in decreased stability of [PRKACB protein mutant form binds to PRKAR2A protein], in HEK293 Cells (PMID 29669941)
- [[the compound co-treated with 1-Methyl-3-isobutylxanthine] results in decreased protein heterodimerization activity] results in decreased stability of [PRKACB protein mutant form binds to PRKAR2B protein], in HEK293 Cells (PMID 29669941)
- Acetylcysteine inhibits the reaction [[the compound affects reactive oxygen species metabolic process] which results in increased abundance of Reactive Oxygen Species], in Blood, Cell Line, Tumor (PMID 38042493)
- the compound affects reactive oxygen species metabolic process, in Blood, Cell Line, Tumor (PMID 38042493)
- [the compound affects reactive oxygen species metabolic process] which results in increased abundance of Reactive Oxygen Species, in Blood, Cell Line, Tumor (PMID 38042493)
- the compound results in increased regulation of testosterone biosynthetic process, in Adrenal Cortex, Cell Line, Tumor (PMID 29100959)
- [the compound results in increased regulation of testosterone biosynthetic process] which results in increased abundance of Testosterone, in Adrenal Cortex, Cell Line, Tumor (PMID 29100959)
- the compound results in increased steroid biosynthetic process, in Adrenal Cortex, Cell Line, Tumor (PMID 28235592, 29409762)
- [the compound results in increased steroid biosynthetic process] which results in decreased expression of AKR1C3 mRNA, in Adrenal Cortex, Cell Line, Tumor (PMID 28235592)
- [the compound results in increased steroid biosynthetic process] which results in increased expression of CYP11A1 mRNA, in Adrenal Cortex, Cell Line, Tumor (PMID 28235592)
- [the compound results in increased steroid biosynthetic process] which results in increased expression of CYP11B1 mRNA, in Adrenal Cortex, Cell Line, Tumor (PMID 28235592)
- [the compound results in increased steroid biosynthetic process] which results in increased expression of CYP11B2 mRNA, in Adrenal Cortex, Cell Line, Tumor (PMID 28235592)
- [the compound results in increased steroid biosynthetic process] which results in increased expression of CYP17A1 mRNA, in Adrenal Cortex, Cell Line, Tumor (PMID 28235592)
- [the compound results in increased steroid biosynthetic process] which results in increased expression of CYP19A1 mRNA, in Adrenal Cortex, Cell Line, Tumor (PMID 28235592)
- [the compound results in increased steroid biosynthetic process] which results in increased expression of CYP21A2 mRNA, in Adrenal Cortex, Cell Line, Tumor (PMID 28235592)
- [the compound results in increased steroid biosynthetic process] which results in increased expression of HSD3B2 mRNA, in Adrenal Cortex, Cell Line, Tumor (PMID 28235592)
- [the compound results in increased steroid biosynthetic process] which results in increased expression of STAR mRNA, in Adrenal Cortex, Cell Line, Tumor (PMID 28235592)
- [the compound results in increased steroid biosynthetic process] which results in increased secretion of 16-hydroxyandrost-4-en-3,17-dione, in Adrenal Cortex, Cell Line, Tumor (PMID 28235592)
- [the compound results in increased steroid biosynthetic process] which results in increased secretion of 16-hydroxytestosterone analog, in Adrenal Cortex, Cell Line, Tumor (PMID 28235592)
- [the compound results in increased steroid biosynthetic process] which results in increased secretion of 17-alpha-Hydroxypregnenolone, in Adrenal Cortex, Cell Line, Tumor (PMID 28235592)
- [the compound results in increased steroid biosynthetic process] which results in increased secretion of 17-alpha-Hydroxyprogesterone, in Adrenal Cortex, Cell Line, Tumor (PMID 28235592)
- [the compound results in increased steroid biosynthetic process] which results in increased secretion of 19-hydroxy-4-androstene-3,17-dione analog, in Adrenal Cortex, Cell Line, Tumor (PMID 28235592)
- [the compound results in increased steroid biosynthetic process] which results in increased secretion of Androstenedione, in Adrenal Cortex, Cell Line, Tumor (PMID 28235592)
- [the compound results in increased steroid biosynthetic process] which results in increased secretion of Corticosterone, in Adrenal Cortex, Cell Line, Tumor (PMID 28235592)
- [the compound results in increased steroid biosynthetic process] which results in increased secretion of Cortodoxone, in Adrenal Cortex, Cell Line, Tumor (PMID 28235592)
- [the compound results in increased steroid biosynthetic process] which results in increased secretion of Dehydroepiandrosterone, in Adrenal Cortex, Cell Line, Tumor (PMID 28235592)
- [the compound results in increased steroid biosynthetic process] which results in increased secretion of Desoxycorticosterone, in Adrenal Cortex, Cell Line, Tumor (PMID 28235592)
- [the compound results in increased steroid biosynthetic process] which results in increased secretion of Pregnenolone, in Adrenal Cortex, Cell Line, Tumor (PMID 28235592)
- the compound results in increased syncytium formation, in Trophoblasts, Cell Line, Tumor (PMID 36336211)
- [the compound results in increased syncytium formation] which results in increased expression of BCL2 mRNA, in Trophoblasts, Cell Line, Tumor (PMID 36336211)
- [the compound results in increased syncytium formation] which results in increased expression of PRDX2 mRNA, in Trophoblasts, Cell Line, Tumor (PMID 36336211)
- [the compound results in increased syncytium formation] which results in increased susceptibility to S-(1,2-dichlorovinyl)cysteine, in Trophoblasts, Cell Line, Tumor (PMID 36336211)
- [[the compound results in increased syncytium formation] which results in increased susceptibility to S-(1,2-dichlorovinyl)cysteine] which results in decreased expression of NFKB1 mRNA, in Trophoblasts, Cell Line, Tumor (PMID 36336211)
- [[the compound results in increased syncytium formation] which results in increased susceptibility to S-(1,2-dichlorovinyl)cysteine] which results in decreased expression of PRDX1 mRNA, in Trophoblasts, Cell Line, Tumor (PMID 36336211)
- [[the compound results in increased syncytium formation] which results in increased susceptibility to S-(1,2-dichlorovinyl)cysteine] which results in decreased expression of PRDX2 mRNA, in Trophoblasts, Cell Line, Tumor (PMID 36336211)
- [[the compound results in increased syncytium formation] which results in increased susceptibility to S-(1,2-dichlorovinyl)cysteine] which results in decreased secretion of TNFRSF1A protein, in Trophoblasts, Cell Line, Tumor (PMID 36336211)
- [[the compound results in increased syncytium formation] which results in increased susceptibility to S-(1,2-dichlorovinyl)cysteine] which results in increased abundance of Hydrogen Peroxide, in Trophoblasts, Cell Line, Tumor (PMID 36336211)
- [[the compound results in increased syncytium formation] which results in increased susceptibility to S-(1,2-dichlorovinyl)cysteine] which results in increased secretion of IL6 protein, in Trophoblasts, Cell Line, Tumor (PMID 36336211)
- S-(1,2-dichlorovinyl)cysteine inhibits the reaction [[the compound results in increased syncytium formation] which results in increased expression of BCL2 mRNA], in Trophoblasts, Cell Line, Tumor (PMID 36336211)
- S-(1,2-dichlorovinyl)cysteine inhibits the reaction [[the compound results in increased syncytium formation] which results in increased expression of PRDX2 mRNA], in Trophoblasts, Cell Line, Tumor (PMID 36336211)
- the compound results in increased syncytium formation by plasma membrane fusion, in Placenta, Cell Line, Tumor (PMID 38301883)
- [the compound results in increased syncytium formation by plasma membrane fusion] which results in decreased expression of CDH1 protein, in Placenta, Cell Line, Tumor (PMID 38301883)
- Aminoglutethimide inhibits the reaction [the compound results in increased testosterone biosynthetic process], in Adrenal Cortex, Cell Line, Tumor (PMID 16935330)
- Aminoglutethimide inhibits the reaction [[the compound results in increased testosterone biosynthetic process] which results in increased abundance of Testosterone], in Adrenal Cortex, Cell Line, Tumor (PMID 16935330)
- the compound affects testosterone biosynthetic process, in Adrenal Cortex, Cell Line, Tumor (PMID 37551828)
- [the compound affects testosterone biosynthetic process] which results in increased abundance of Testosterone, in Adrenal Cortex, Cell Line, Tumor (PMID 37551828)
- the compound results in increased testosterone biosynthetic process, in Adrenal Cortex, Cell Line, Tumor (PMID 16935330, 25871633, 29421333)
- [the compound results in increased testosterone biosynthetic process] which results in increased abundance of Testosterone, in Adrenal Cortex, Cell Line, Tumor (PMID 16935330)
- [the compound results in increased testosterone biosynthetic process] which results in increased secretion of Testosterone, in Adrenal Cortex, Cell Line, Tumor (PMID 29501854)
- Ketoconazole inhibits the reaction [the compound results in increased testosterone biosynthetic process], in Adrenal Cortex, Cell Line, Tumor (PMID 16935330)
- Ketoconazole inhibits the reaction [[the compound results in increased testosterone biosynthetic process] which results in increased abundance of Testosterone], in Adrenal Cortex, Cell Line, Tumor (PMID 16935330)
- Metyrapone inhibits the reaction [the compound results in increased testosterone biosynthetic process], in Adrenal Cortex, Cell Line, Tumor (PMID 16935330)
- Metyrapone inhibits the reaction [[the compound results in increased testosterone biosynthetic process] which results in increased abundance of Testosterone], in Adrenal Cortex, Cell Line, Tumor (PMID 16935330)
- the compound results in increased testosterone secretion, in Adrenal Cortex, Cell Line, Tumor (PMID 31557376)
- triptolide promotes the reaction [the compound results in increased testosterone secretion], in Adrenal Cortex, Cell Line, Tumor (PMID 31557376)
- the compound results in increased transepithelial transport, in Caco-2 Cells (PMID 10880878)
- [the compound results in increased transepithelial transport] which results in increased transport of Ions, in Caco-2 Cells (PMID 10880878)
- 4-Aminopyridine inhibits the reaction [the compound results in increased vasodilation], in Coronary Vessels, Arterioles (PMID 29161755)
- the compound results in increased vasodilation, in Coronary Vessels, Arterioles (PMID 29161755)

Compound: Colforsin (MeSH D005576)
